MNXR154751: Transport of ArgValTrp, Extracellular

Reaction: PMF (MNXM01) [side 1] + Arginyl-Valyl-Tryptophan (MNXM744637) [side 1] = PMF (MNXM01) [side 2] + Arginyl-Valyl-Tryptophan (MNXM744637) [side 2]
Mass and charge balanced. Transport between compartments.

The same reaction in each source database:
- BiGG ARGVALTRPt (Transport of ArgValTrp, Extracellular): H+ [cytosol] + Arginyl-Valyl-Tryptophan [cytosol] = H+ [extracellular] + Arginyl-Valyl-Tryptophan [extracellular]
